One subsystem of iAM_Pk459, a genome-scale metabolic model of Plasmodium knowlesi strain H: 6 reactions and 7 genes.
The model file names no subsystems; reactions are grouped by the subsystem or pathway that their identifiers have in BiGG, VMH, KEGG or MetaCyc, so a group may be only a fragment of its pathway.

1. Glutathione-disulfide reductase (NADP), chloroplast, EC 1.8.1.7
   Oxidized glutathione + H+ + NADPH ⇌ 2 Reduced glutathione + NADP+  (chloroplast)
   Genes: PKNH_0721800 or PKNH_1338200

2. Glutamine synthetase, EC 6.3.1.2
   ATP + L-Glutamate + Ammonium → ADP + L-Glutamine + H+ + Phosphate  (cytosol)
   Genes: PKNH_0720600

3. Glutamate synthase  NADH2, EC 1.4.1.14
   2-Oxoglutarate + L-Glutamine + H+ + NADH → 2 L-Glutamate + NAD+  (cytosol)
   Genes: PKNH_0421900

4. Glutamate dehydrogenase  NAD, EC 1.4.1.3, 1.4.1.2, 1.4.1.4
   L-Glutamate + H2O + NAD+ ⇌ 2-Oxoglutarate + H+ + NADH + Ammonium  (cytosol)
   Genes: PKNH_0116900

5. Glutamate dehydrogenase (NADP), EC 1.4.1.13, 1.4.1.3, 1.4.1.4
   L-Glutamate + H2O + NADP+ ⇌ 2-Oxoglutarate + H+ + NADPH + Ammonium  (cytosol)
   Genes: PKNH_1328000 or PKNH_1341600

6. Glutamate synthase (NADPH), EC 1.4.1.13
   2-Oxoglutarate + L-Glutamine + H+ + NADPH → 2 L-Glutamate + NADP+  (cytosol)
   Genes: PKNH_0421900

Subsystem: Glutamate metabolism